# Creatinolfosfate (INN)
KEGG drug D07162

## Properties
- Formula: C4H12N3O4P
- Exact mass: 197.0565
- Mol weight: 197.13

## Efficacy
- Cardiotonic

## Classification
- Anatomical Therapeutic Chemical (ATC) classification > C CARDIOVASCULAR SYSTEM > C01 CARDIAC THERAPY > C01E OTHER CARDIAC PREPARATIONS > C01EB Other cardiac preparations > C01EB05 Creatinolfosfate

## Comment
- ATC code: C01EB05

## Cross-references
- CAS: 6903-79-3
- PubChem: 51091501
- LigandBox: D07162
- NIKKAJI: J8.862E
